Automatic matches of the figure's words to Homo sapiens gene names (unchecked): SMG1, WNT2, CXCR4

Caption: Working model of opioid regulation of FHC. Morphine-mediated activation of the µOR Gαi-protein pathway resulted in endolysosomal iron flux to the cytoplasm and a corresponding de-acidification of endolysosomes. This may be caused by µOR activation of two-pore channels (TPC), TRPML1, or DMT-1. Increased labile iron levels in the cytoplasm results in neurons producing additional FHC protein without altering FHC transcript levels. As FHC translation is controlled by IRPs that bind to FHC transcripts and prevent translation in low-iron conditions, endolysosomal iron flux may release IRPs from FHC transcripts, allowing FHC translation. FHC protein then directly interacts with the CXCR4 signaling complex and inhibits its homeostatic signaling pathways. Notably, this results in reduced dendritic spine density and reduced resilience to excitotoxicity. This pathway may be implicated in HAND with comorbid opioid use, as well as other neurologic disorders where neuronal iron levels are pathologically altered.
Paper: Morphine-Induced Modulation of Endolysosomal Iron Mediates Upregulation of Ferritin Heavy Chain in Cortical Neurons. Bradley Nash, et al. eNeuro. 2019 Jul-Aug;6(4):ENEURO.0237-19.2019. PMC6675873, Figure 8
Pathway figure: Working model of opioid regulation of FHC
